Plaa, phospholipase A2, activating protein (Mus musculus)

Lipid-related gene in the LIPID MAPS Proteome Database (LMP003096). Gene ID 18786. UniProt P27612.

Synonyms: 2410007N06; AI536418; AU018445; AW208417; D4Ertd618e; PLA2P; PLAP; Ufd3
Alternate names: phospholipase A-2-activating protein
Map Location: 4 C5 4 43.34 cM
Function: Involved in the maintenance of ubiquitin levels. {ECO:0000250}.
Induction: In smooth muscle and endothelial cells by leukotriene D4, by tumor necrosis factor in endothelial cells and by uric acid crystals in macrophages.
Similarity: Belongs to the WD repeat PLAP family. {ECO:0000305}.
Similarity: Contains 1 PFU domain. {ECO:0000255 PROSITE- ProRule:PRU00727}.
Similarity: Contains 1 PUL domain. {ECO:0000255 PROSITE- ProRule:PRU00729}.
Similarity: Contains 6 ARM repeats. {ECO:0000305}.
Similarity: Contains 7 WD repeats. {ECO:0000255 PROSITE- ProRule:PRU00221}.
Subunit: Interacts with ubiquitin. Interacts with VCP (By similarity). {ECO:0000250}.
KEGG pathways: Protein processing in endoplasmic reticulum
GO function: phospholipase A2 activator activity (IDA)
GO process: inflammatory response (IDA); positive regulation of catalytic activity (IDA)
GO component: extracellular vesicular exosome (IEA)
Domains: PLAA family ubiquitin binding, PFU; PUL; WD40-repeat-containing domain; WD40/YVTN repeat-like-containing domain; WD40_repeat